Proline biosynthesis augments tumor cell growth and aerobic glycolysis: involvement of pyridine nucleotides
Proline biosynthesis augments tumor cell growth and aerobic glycolysis: involvement of pyridine nucleotides. Wei Liu, et al. Sci Rep. 2015;5:17206. PMC4657043, F8

Proline biosynthesis from glutamine in cancer cells promotes cell growth through interacting with glycolysis and oxidative arm of pentose phosphate pathway. P5C, Δ1-pyrroline-5-carboxylate; GSA, glutamic-gamma-semialdehyde; GLS, glutaminase; GS, glutaminesynthase; P5CS, pyrroline-5-carboxylatesynthase; P5CDH, pyrroline-5-carboxylatedehydrogenase; PRODH/POX, proline dehydrogenase/oxidase; PYCR1/2, pyrroline-5-carboxylatereductase1, and 2; PYCRL, pyrroline-5-carboxylatereductase L. oxPPP, oxidative arm of pentose phosphate pathway.

Candidate Mus musculus genes, from OCR of the figure and alias matching: Gls, gs, Gs, Prodh
